CTP biosynthesis via de novo pathway in Pseudomonas syringae pv. syringae (strain B728a)

Class: Pyrimidine metabolism

Sub-pathway: UDP from UMP (UMPK route)
Step 1 of 1: Uridylate kinase, gene pyrH (Psyr_1345), UniProt Q4ZWS6, EC 2.7.4.22
  UMP + ATP = UDP + ADP [RHEA:24400]
  Regulation: Inhibited by UTP.
  Location: Cytoplasm
  Function: Catalyzes the reversible phosphorylation of UMP to UDP.
  Evidence for the pathway: by sequence model

Sub-pathway: CTP from UDP
Step 2 of 2: CTP synthase, gene pyrG (Psyr_1361), UniProt Q4ZWR0, EC 6.3.4.2
  UTP + L-glutamine + ATP + H2O = CTP + L-glutamate + ADP + phosphate + 2 H(+) [RHEA:26426]
  L-glutamine + H2O = L-glutamate + NH4(+) [RHEA:15889]
  UTP + NH4(+) + ATP = CTP + ADP + phosphate + 2 H(+) [RHEA:16597]
  Regulation: Allosterically activated by GTP, when glutamine is the substrate; GTP has no effect on the reaction when ammonia is the substrate. The allosteric effector GTP functions by stabilizing the protein conformation that binds the tetrahedral intermediate(s) formed during glutamine hydrolysis. Inhibited by the product CTP, via allosteric rather than competitive inhibition.
  Evidence for the pathway: by sequence model
